MIBiG BGC0001908: sceliphrolactam

Organism: Streptomyces sp. SD85 (NCBI taxon 1849710)
Biosynthetic class: PKS
Locus: KX230849.1
Annotation: completeness unknown, quality questionable, entry retired (Duplicate of BGC0001770).

Compounds
sceliphrolactam: bioactivity: antifungal

Genes, in cluster order
ANH11396.1 (456 aa, - strand): SceA. predicted role: transport
ANH11397.1 (384 aa, - strand): SceB
ANH11398.1 (73 aa, - strand): SceC. predicted role: other
ANH11399.1 (406 aa, - strand): SceD. predicted role: biosynthetic, additional; domains p450
ANH11400.1 (404 aa, - strand): SceE. predicted role: biosynthetic, additional; domains p450
ANH11401.1 (298 aa, + strand): SceF. predicted role: biosynthetic, additional; domains Abhydrolase_6, PF00561
ANH11402.1 (314 aa, + strand): SceG. predicted role: biosynthetic, additional; domain order PKS_AT
ANH11403.1 (87 aa, + strand): SceH. predicted role: biosynthetic, additional; domain order PP-binding
ANH11404.1 (508 aa, + strand): SceI. predicted role: biosynthetic, additional; amp-binding domain accepting 3S-methylaspartic acid (Structure-based inference [PMID 21371699]); domain order AMP-binding
ANH11405.1 (512 aa, + strand): SceJ. predicted role: biosynthetic, additional; domain order AMP-binding
ANH11406.1 (413 aa, + strand): MacK. predicted role: biosynthetic, additional
ANH11407.1 (163 aa, + strand): SceL
ANH11408.1 (432 aa, + strand): SceM
ANH11409.1 (3626 aa, + strand): SceN. predicted role: biosynthetic; domain order ACP - PKS_KS(Modular-KS) - PKS_AT - PKS_DH - PKS_KR - ACP - PKS_KS(Modular-KS) - PKS_AT - PKS_DH - PKS_KR - ACP - PKS_Docking_Cterm
ANH11410.1 (3508 aa, + strand): SceO. predicted role: biosynthetic; domain order PKS_KS(Modular-KS) - PKS_AT - PKS_DH - PKS_KR - ACP - PKS_KS(Modular-KS) - PKS_AT - PKS_DH - PKS_KR - ACP - PKS_Docking_Cterm
ANH11411.1 (926 aa, - strand): SceP. predicted role: regulatory
ANH11412.1 (1824 aa, + strand): SceQ. predicted role: biosynthetic; domain order PKS_Docking_Nterm - PKS_KS(Modular-KS) - PKS_AT - PKS_DH - PKS_KR - ACP - PKS_Docking_Cterm
ANH11413.1 (1582 aa, + strand): SceR. predicted role: biosynthetic; domain order PKS_Docking_Nterm - PKS_KS(Modular-KS) - PKS_AT - PKS_KR - ACP - PKS_Docking_Cterm
ANH11414.1 (5150 aa, + strand): SceS. predicted role: biosynthetic; domain order PKS_Docking_Nterm - PKS_KS(Modular-KS) - PKS_AT - PKS_DH - PKS_KR - ACP - PKS_KS(Modular-KS) - PKS_AT - PKS_DH - PKS_KR - ACP - PKS_KS(Modular-KS) - PKS_AT - PKS_DH - PKS_KR - ACP - PKS_Docking_Cterm
ANH11415.1 (1294 aa, + strand): SceT. predicted role: biosynthetic; domain order PKS_KS(Modular-KS) - PKS_AT - ACP - Thioesterase
ANH11416.1 (81 aa, - strand): SceU
ANH11417.1 (266 aa, + strand): SceV. predicted role: transport
ANH11418.1 (840 aa, + strand): SceW
ANH11419.1 (433 aa, + strand): SceX. predicted role: regulatory
ANH11420.1 (214 aa, + strand): SceY. predicted role: regulatory

References: PMID 29371699, PMID 21371699

See also: BGC0001770